PPP1R14B: pathway-derived functional interactions
Reactome functional interaction network. Organism: Homo sapiens.

PPP1R14B is acted on by [activation] ILK.